Sulfhydryl Compounds
Drosophila melanogaster, Comparative Toxicogenomics Database, MeSH D013438

Effects on cell and tissue processes:
- [Acrylamide results in decreased cell redox homeostasis] which results in decreased abundance of Sulfhydryl Compounds, in Head (PMID 24231732)
- [Acrylamide results in decreased cell redox homeostasis] which results in decreased abundance of Sulfhydryl Compounds, in Torso (PMID 24231732)
- Curcumin inhibits the reaction [[Acrylamide results in decreased cell redox homeostasis] which results in decreased abundance of Sulfhydryl Compounds], in Head (PMID 24231732)
- Curcumin inhibits the reaction [[Acrylamide results in decreased cell redox homeostasis] which results in decreased abundance of Sulfhydryl Compounds], in Torso (PMID 24231732)
- geraniol inhibits the reaction [[Acrylamide results in decreased cell redox homeostasis] which results in decreased abundance of Sulfhydryl Compounds], in Head (PMID 24231732)
- geraniol inhibits the reaction [[Acrylamide results in decreased cell redox homeostasis] which results in decreased abundance of Sulfhydryl Compounds], in Torso (PMID 24231732)
- [mancozeb results in decreased cell redox homeostasis] which results in decreased abundance of Sulfhydryl Compounds, in Tissues (PMID 30116484)
